Organism: Homo sapiens
EC: 3.1.4.12
Location: Membrane; Single-pass type I membrane protein (Potential)
General function: Involved in catalytic activity
Specific function: Converts sphingomyelin to ceramide. Also has phospholipase C activity toward palmitoyl lyso-phosphocholine. Does not appear to have nucleotide pyrophosphatase activity.
Domains: Phosphodiest (PF01663)

Reactions:
Sphingomyelin + Water = N-acylsphingosine + Phosphorylcholine (experimental data)
Sphingomyelin + Water = N-Acylsphingosine + Phosphorylcholine (experimental data; R02541)

Pathways:
Fabry disease (SMP00525); Gaucher Disease (SMP00349); Globoid Cell Leukodystrophy (SMP00348); Krabbe disease (SMP00526); Metachromatic Leukodystrophy (MLD) (SMP00347); sphingolipid metabolism; Starch and sucrose metabolism (map00500)

Associated metabolites:
SM(d18:1/18:0); Phosphorylcholine; Water; Cer(d18:1/12:0); Cer(d18:1/18:1(9Z)); Cer(d18:1/16:0); Cer(d18:1/18:0); Cer(d18:1/20:0); Cer(d18:1/22:0); Cer(d18:1/24:1(15Z)); Cer(d18:1/26:0); Cer(d18:1/24:0); Cer(d18:1/25:0); SM(d18:1/16:0); SM(d18:0/16:0); Cer(d18:1/23:0); Dihydroceramide; Cer(t18:0/16:0); Cer(d18:0/12:0); Cer(d18:0/14:0); Cer(d18:0/16:0); Cer(d18:0/18:0); Cer(d18:0/18:1(11Z)); Cer(d18:0/18:1(9Z)); Cer(d18:0/20:0); Cer(d18:0/22:0); Cer(d18:0/22:1(13Z)); Cer(d18:0/23:0); Cer(d18:0/24:0); Cer(d18:0/24:1(15Z)); Cer(d18:0/25:0); Cer(d18:0/26:0); Cer(d18:0/26:1(17Z)); Cer(d18:1/14:0); Cer(d18:1/18:1(11Z)); Cer(d18:1/22:1(13Z)); LysoSM(d18:1); SM(d16:1/24:1(15Z)); SM(d17:1/24:0); SM(d17:1/24:1(15Z)); SM(d18:1/24:0); SM(d18:1/26:0); SM(d19:1/24:1(15Z)); LysoSM(d18:0); SM(d18:0/12:0); SM(d18:0/14:0); SM(d18:0/18:0); SM(d18:0/18:1(11Z)); SM(d18:0/18:1(9Z)); SM(d18:0/20:0); SM(d18:0/22:0); SM(d18:0/22:1(13Z)); SM(d18:0/23:0); SM(d18:0/24:0); SM(d18:0/24:1(15Z)); SM(d18:1/12:0); SM(d18:1/14:0); SM(d18:1/18:1(11Z)); SM(d18:1/18:1(9Z)); SM(d18:1/20:0); SM(d18:1/22:0); SM(d18:1/22:1(13Z)); SM(d18:1/23:0); SM(d18:1/24:1(15Z)); 3-O-Sulfogalactosylceramide (d18:1/24:0); Galabiosylceramide (d18:1/9Z-18:1); Galabiosylceramide (d18:1/16:0); Galabiosylceramide (d18:1/18:0); Galabiosylceramide (d18:1/20:0); Galabiosylceramide (d18:1/22:0); Galabiosylceramide (d18:1/24:1(15Z)); Galabiosylceramide (d18:1/26:1(17Z)); Galabiosylceramide (d18:1/26:0); Galabiosylceramide (d18:1/24:0); Galabiosylceramide (d18:1/25:0); LacCer(d18:1/12:0); LacCer(d18:1/24:1(15Z)); LacCer(d18:1/26:1(17Z)); LacCer(d18:1/26:0); LacCer(d18:1/25:0); Trihexosylceramide (d18:1/12:0); Trihexosylceramide (d18:1/9Z-18:1); Trihexosylceramide (d18:1/16:0); Trihexosylceramide (d18:1/18:0); Trihexosylceramide (d18:1/20:0); Trihexosylceramide (d18:1/22:0); Trihexosylceramide (d18:1/24:1(15Z)); Trihexosylceramide (d18:1/26:1(17Z)); Trihexosylceramide (d18:1/24:0); Trihexosylceramide (d18:1/25:0); Tetrahexosylceramide (d18:1/12:0); Tetrahexosylceramide (d18:1/9Z-18:1); Tetrahexosylceramide (d18:1/16:0); Tetrahexosylceramide (d18:1/18:0); Tetrahexosylceramide (d18:1/20:0); Tetrahexosylceramide (d18:1/22:0); Tetrahexosylceramide (d18:1/24:1(15Z)); Tetrahexosylceramide (d18:1/26:1(17Z)); Tetrahexosylceramide (d18:1/26:0); Tetrahexosylceramide (d18:1/24:0); Tetrahexosylceramide (d18:1/25:0); GlcCer(d18:1/12:0); GlcCer(d18:1/9Z-18:1); GlcCer(d18:1/16:0); GlcCer(d18:1/18:0); GlcCer(d18:1/20:0); GlcCer(d18:1/22:0); GlcCer(d18:1/24:1(15Z)); GlcCer(d18:1/26:1(17Z)); GlcCer(d18:1/26:0); GlcCer(d18:1/24:0); GlcCer(d18:1/25:0); LacCer(d18:1/16:0); Galactosylceramide (d18:1/16:0); Galactosylceramide (d18:1/18:0); Galactosylceramide (d18:1/20:0); Galactosylceramide (d18:1/22:0); Galactosylceramide (d18:1/24:1(15Z)); Galactosylceramide (d18:1/26:1(17Z)); Galactosylceramide (d18:1/18:1(9Z)); LacCer(d18:1/18:0); Lactosyceramide (d18:1/18:1(9Z)); LacCer(d18:1/22:0); LacCer(d18:1/24:0); Inositol-P-ceramide; Mannosyl-diinositol-phosphorylceramide; Mannosyl-inositol-phosphorylceramide; 3-O-Sulfogalactosylceramide (d18:1/12:0); 3-O-Sulfogalactosylceramide (d18:1/14:0); 3-O-Sulfogalactosylceramide (d18:1/16:0); 3-O-Sulfogalactosylceramide (d18:1/18:0); 3-O-Sulfogalactosylceramide (d18:1/20:0); 3-O-Sulfogalactosylceramide (d18:1/22:0); 3-O-Sulfogalactosylceramide (d18:1/18:1(9Z)); 3-O-Sulfogalactosylceramide (d18:1/24:1(15Z)); 3-O-Sulfogalactosylceramide (d18:1/26:1(17Z)); Galactosylceramide (d18:1/12:0); Galactosylceramide (d18:1/14:0); SM(d18:1/26:1(17Z)); SM(d18:0/14:1(9Z)(OH)); SM(d18:0/16:1(9Z)(OH)); SM(d18:0/16:1(9Z)); SM(d18:0/20:2(11Z,14Z)); SM(d18:0/22:1(13Z)(OH)); SM(d18:0/22:2(13Z,16Z)(OH)); SM(d18:0/22:3(10Z,13Z,16Z)); SM(d18:0/24:1(15Z)(OH))

Gene Ontology:
Biological process: negative regulation of cell proliferation; glycosphingolipid metabolic process; sphingomyelin metabolic process; negative regulation of DNA replication
Cellular component: integral to membrane; plasma membrane; Golgi apparatus; microvillus
Function: catalytic activity
Molecular function: sphingomyelin phosphodiesterase activity
Process: metabolic process

References:
PMID 19159218, PMID 14702039, PMID 15489334, PMID 12975309, PMID 15340161, PMID 12885774, PMID 12671034, PMID 15016655, PMID 15458386

Protein: Ectonucleotide pyrophosphatase/phosphodiesterase family member 7 (gene ENPP7, UniProt Q6UWV6, HMDBP01089, locus 17q25.3); also called Alk-SMase, Alkaline sphingomyelin phosphodiesterase, E-NPP 7, Intestinal alkaline sphingomyelinase, NPP-7